An enzyme

## Reaction
* ATP + (indol-3-yl)acetate + L-lysine = ADP + phosphate + N6-[(indol-3-yl)acetyl]-L-lysine

## Reactions in KEGG
* ATP + Indole-3-acetate + L-Lysine <=> ADP + Orthophosphate + N(6)-[(Indol-3-yl)acetyl]-L-lysine (R03095)

## Substrates
* ATP; (indol-3-yl)acetate; L-lysine

## Products
* ADP; phosphate; N6-[(indol-3-yl)acetyl]-L-lysine

The enzyme described above: indoleacetate---lysine synthetase
EC 6.3.2.20
Class: Ligases > Forming carbon-nitrogen bonds > Acid-D-amino-acid ligases (peptide synthases)
Systematic name: (indol-3-yl)acetate:L-lysine ligase (ADP-forming)
Also called: indoleacetate:L-lysine ligase (ADP-forming)

## Orthologs
* indoleacetate---lysine synthetase (K03397)

## History
* EC 6.3.2.20 created 1989

## References
* Glass NL and Kosuge T. Cloning of the gene for indoleacetic acid-lysine synthetase from Pseudomonas syringae subsp. savastanoi. J Bacteriol 166:598-603 (1986) PMID:3084452
* Hutzinger O and Kosuge T. Microbial synthesis and degradation of indole-3-acetic acid. 3. The isolation and characterization of indole-3-acetyl-epsilon-L-lysine. Biochemistry 7:601-5 (1968) PMID:5644130
